EC 2.7.7.37: aldose-1-phosphate nucleotidyltransferase (BRENDA)
Reaction: NDP + alpha-D-aldose 1-phosphate = phosphate + NDP-aldose
Class: Transferases > Transferring phosphorus-containing groups > Nucleotidyltransferases
Synonyms: dual sugar-1-phosphate nucleotidylyltransferase, glucose 1-phosphate inosityltransferase, inosityltransferase, glucose 1-phosphate, More, multiple sugar-1-P NTase, multiple sugar-1-phosphate nucleotidylyltransferase, NDP sugar phosphorylase, NDP-aldose phosphorylase, nucleoside diphosphate sugar:orthophosphate nucleotidyltransferase, nucleoside diphosphosugar phosphorylase, nucleotidyltransferase, sugar 1-phosphate, nucleotidyltransferase, sugar phosphate, PH0925, PH0925 protein, ST0452, ST0452 protein, sugar nucleotide phosphorylase, sugar phosphate nucleotidyltransferase, sugar-1-phosphate nucleotidyltransferase, sugar-1-phosphate nucleotidylyltransferase
BRENDA pathways: d-mannose degradation
KEGG pathways: Amino sugar and nucleotide sugar metabolism; Fructose and mannose metabolism
MetaCyc pathways: UDP-beta-L-arabinose biosynthesis II (from beta-L-arabinose)

Cabib, E.; Carminatti, H.; Woyskovsky, N.M. Phosphorolysis of the pyrophosphate bond of sugar nucleotides II. Purification and properties of the enzyme (1965), J. Biol. Chem., 240, 2114-2121.
Organisms: Saccharomyces cerevisiae
Natural substrates and products: NDP + aldose 1-phosphate => NDP-aldose + phosphate
Substrates and products: ADP-mannose + phosphate => ADP + D-mannose 1-phosphate (30% of activity compared to GDPmannose); dTDP-glucose + phosphate => dTDP + D-glucose 1-phosphate (11% of activity compared to GDPmannose); dTDP-mannose + phosphate => dTDP + D-mannose 1-phosphate (157% of activity compared to GDPmannose); GDP-galactose + phosphate => GDP + D-galactose 1-phosphate (3% of activity compared to GDPmannose); GDP-mannose + phosphate => GDP + D-mannose 1-phosphate; no activity with GDP-glucose, ADP-glucose, ADP-galactose, ADP-xylose, dADP-glucose, IDP-glucose; UDP-acetylglucosamine + phosphate => UDP + N-acetyl-alpha-D-glucosamine 1-phosphate (5.1% of activity compared to GDPmannose); UDP-galactose + phosphate => UDP + D-galactose 1-phosphate (18% of activity compared to GDP-mannose); UDP-glucose + phosphate => UDP + D-glucose 1-phosphate (22% of activity compared to GDP-mannose); UDP-mannose + phosphate => UDP + D-mannose 1-phosphate (290% of activity compared to GDP-mannose); UDP-xylose + phosphate => UDP + D-xylose 1-phosphate (24.5% of activity compared to GDP-mannose)
Metals and ions: 0.1-1 mM of Mg2+ or 1 mM of Zn2+ has no effect
Inhibitors (-): D-mannose 1-phosphate (1.25 mM: 22% inhibition, 4.2 mM: 40% inhibition); Mg2+ (17 mM: 32% inhibition); phosphate (4.5 mM: 55% inhibition); Zn2+ (5 mM: complete inhibition)
KM: 0.12 mM for phosphate (pH 8.0, 30°C); 0.25 mM for UDP-mannose (pH 8.0, 30°C); 1.5 mM for UDP-glucose (pH 8.0, 30°C); 6.2 mM for GDP-mannose (pH 8.0, 30°C)
Specific activity: 0.178 µmol/min/mg
Localisation: protoplast
pH optimum: 8.5
pH range: 6.5-9.5 (14% of maximal activity at pH 6.5, 43% of maximal activity at pH 9.5)
Temperature optimum: 30 °C (assay at)
Thermal stability: 55 °C (15 min: 40% remaining activity, 30 min: 27% remaining activity)
Stability: ultrafiltration or ammonium sulfate precipitation results in heavy loss of activity
Storage: -20°C, concentrated enzyme fraction, stable for several months
Purification: partial

Zhang, Z.; Shimizu, Y.; Kawarabayasi, Y. Characterization of the amino acid residues mediating the unique amino-sugar-1-phosphate acetyltransferase activity of the archaeal ST0452 protein (2015), Extremophiles, 19, 417-427.
Organisms: Sulfurisphaera tokodaii, Sulfurisphaera tokodaii DSM 16993 / JCM 10545 / NBRC 100140 / 7
Protein: STK_04520 (Q975F9) [Sulfurisphaera tokodaii, Sulfurisphaera tokodaii DSM 16993 / JCM 10545 / NBRC 100140 / 7]
Natural substrates and products: NDP + alpha-D-aldose 1-phosphate -> phosphate + NDP-aldose [Sulfurisphaera tokodaii]
Substrates and products: the enzyme has multiple sugar-1-phosphate nucleotidylyltransferase, EC 2.7.7.37, and amino-sugar-1-phosphate acetyltransferase, EC 2.3.1.157, activities, overview. In addition to glucosamine-1-phosphate acetyltransferase activity, it possesses unique galactosamine-1-phosphate acetyltransferase activity, EC 2.7.7.83. Also, the enzyme possesses GlcNAc-1-phosphate nucleotidylyltransferase and N-acetyl-D-galactosamine-1-phosphate uridyltransferase, EC 2.7.7.23, activities, as well as the expected glucose-1-phosphate thymidylyltransferase, EC 2.7.7.24, activity [Sulfurisphaera tokodaii]
Metals and ions: Mg2+ (required) [Sulfurisphaera tokodaii]
Function: the ST0452 protein contains only two Cys residues, it is unlikely that CysCys bonds contribute to its thermostability [Sulfurisphaera tokodaii]
Variants: H308A (site-directed mutagenesis) [Sulfurisphaera tokodaii]; K337A (site-directed mutagenesis) [Sulfurisphaera tokodaii]; K340A (site-directed mutagenesis) [Sulfurisphaera tokodaii]; construction of expression vectors encoding a series of ST0452 C-terminal deletion mutants with hexahistidine tags at their C-termini, designated pST0452(DC005)H, pST0452(DC011)H, pST0452(DC021)H, pST0452(DC031)H, pST0452(DC041) H, pST0452(DC051)H, pST0452(DC071)H, pST0452 (DC121)H and pST0452(DC171)H. The deletion mutants retain the same tertiary structures as the wild-type ST0452 protein [Sulfurisphaera tokodaii]; N331A (site-directed mutagenesis) [Sulfurisphaera tokodaii]; Y311A (site-directed mutagenesis) [Sulfurisphaera tokodaii]
Subunits: the enzyme contains the the N-terminal nucleotidylyltransferase domain (residues 1210) and the C-terminal acetyltransferase domain (residues 211401), respectively. Comparisons of the crystal structures of the ST0452 protein, PDB ID GGO, and Escherichia coli protein EcGlmU2, PDB ID 2OI5, comparison with ST0452 mutant enzymes, overview. Despite the structural similarities between the N- and C-termini of the ST0452 protein and those of Escherichia coli EcGlmU, the thermostabilities of the two proteins differ greatly, as EcGlmU is a mesophilic enzyme. The structures of these proteins do not correlate directly with their thermostability [Sulfurisphaera tokodaii]; trimer (the C-terminal domain of the ST0452 protein, with its LbetaH structure, appears to be essential for the formation of its trimeric form and, in turn, the high stability of the entire ST0452 protein) [Sulfurisphaera tokodaii]
pH optimum: 7.5 (assay at) [Sulfurisphaera tokodaii]
Temperature optimum: 80 °C (assay at) [Sulfurisphaera tokodaii]
Cloning: gene ST0452, recombinant expression of C-terminally His6-tagged wild-type and mutant enzymes in Escherichia coli strain BL21-Codon Plus(DE3)-RIL [Sulfurisphaera tokodaii]
Names used: dual sugar-1-phosphate nucleotidylyltransferase (UniProt) [Sulfurisphaera tokodaii]; multiple sugar-1-phosphate nucleotidylyltransferase [Sulfurisphaera tokodaii]; ST0452 [Sulfurisphaera tokodaii]

Akutsu, J.; Zhang, Z.; Morita, R.; Kawarabayasi, Y. Identification and characterization of a thermostable bifunctional enzyme with phosphomannose isomerase and sugar-1-phosphate nucleotidylyltransferase activities from a hyperthermophilic archaeon, Pyrococcus horikoshii OT3 (2015), Extremophiles, 19, 1077-1085.
Organisms: Pyrococcus horikoshii, Pyrococcus horikoshii ATCC 700860
Protein: PH0925 (O58649) [Pyrococcus horikoshii, Pyrococcus horikoshii ATCC 700860]
Natural substrates and products: GTP + alpha-D-mannose 1-phosphate -> diphosphate + GDP-mannose [Pyrococcus horikoshii]; a bifunctional enzyme with phosphomannose isomerase (PMI), EC 5.3.1.8, and mannose-1-phosphate guanylyltransferase (Man-1-P GTase), EC 2.7.7.13, activities, which can synthesize GDP-mannose when accompanied by a phosphomannomutase/phosphoglucomutase (PMM/PGM) enzyme (PH0923). PH0925 protein is a thermostable enzyme with both PMI and multiple sugar-1-P NTase, cf. EC 2.7.7.37, activities. Substrate specificity of the sugar-1-P NTase activity of the PH0925 protein, overview [Pyrococcus horikoshii]
Substrates and products: no activity with dATP, dCTP, and dTTP, and no activity with fructose-1-phosphate, alpha-D-galactose-1-phosphate, and N-acetyl-D-glucosamine-1-phosphate [Pyrococcus horikoshii]
Metals and ions: Ca2+ (activates) [Pyrococcus horikoshii]; Co2+ (activates) [Pyrococcus horikoshii]; Cu2+ (best activating metal ion) [Pyrococcus horikoshii]; Mg2+ (highly activates sugar-1-P NTase activity with substrate Man-1-P, obly slightly activating with substrates Glc-1-P and GlcN-1-P) [Pyrococcus horikoshii]; Mn2+ (activates) [Pyrococcus horikoshii]; the metal cofactor requirements of the multifunctional enzyme differ with the substrates used, overview [Pyrococcus horikoshii]; Ni2+ (activates slightly) [Pyrococcus horikoshii]; Zn2+ (highly activating) [Pyrococcus horikoshii]
Inhibitors (-): EDTA (complete inhibition) [Pyrococcus horikoshii]; the C-terminal 114 residue region of the PH0925 protein inhibits the Man-1-P GTase activity. The phosphomannose isomerase activity is abolished by deletion of the C-terminal 14 residues [Pyrococcus horikoshii]
KM: 0.0026 mM for GTP (pH 7.6, 85°C, recombinant enzyme) [Pyrococcus horikoshii]; 0.0161 mM for alpha-D-mannose 1-phosphate (pH 7.6, 85°C, recombinant enzyme) [Pyrococcus horikoshii]
Specific activity: 10.2 µmol/min/mg (with GTP and alpha-D-mannose 1-phosphate, purified His-tagged recombinant enzyme, pH 7.6, 85°C) [Pyrococcus horikoshii]
Function: evolution (the enzyme belongs to the mannose-6-phosphate isomerase type 2 family) [Pyrococcus horikoshii]; the sugar-1-phosphate nucleotidylyltransferase activity is located in the region from the N-terminus to the 345th residue, the Man-1-P GTase activity is located in the C-terminal 114 residue region of the PH0925 protein, the phosphomannose isomerase requires the the C-terminal 14 residues [Pyrococcus horikoshii]
Variants: construction of several truncated mutants of the PH0925 protein, that show altered kinetics compared to the wild-type enzyme, overview [Pyrococcus horikoshii]
pH optimum: 7.6 (assay at) [Pyrococcus horikoshii]
Temperature optimum: 95 °C [Pyrococcus horikoshii]
Cloning: gene PH0925, recombinant expression of His-tagged enzyme PH0925 in Escherichia coli strain BL21-Codon Plus(DE3)-RIL [Pyrococcus horikoshii]
Purification: recombinant His-tagged PH0925 protein from Escherichia coli strain BL21-Codon Plus(DE3)-RIL by nickel affinity chromatography [Pyrococcus horikoshii]
Names used: cf. EC 2.7.7.13 and EC 2.7.7.34 [Pyrococcus horikoshii]; multiple sugar-1-P NTase [Pyrococcus horikoshii]; multiple sugar-1-phosphate nucleotidylyltransferase [Pyrococcus horikoshii]; PH0925 [Pyrococcus horikoshii]; PH0925 protein [Pyrococcus horikoshii]; sugar-1-phosphate nucleotidylyltransferase [Pyrococcus horikoshii]

Kawarabayasi, Y. Improvement of thermostable enzyme with sugar metabolic activity by targeted mutagenesis (doi.org/10.1007/978-81-322-1094-8_1) (2013), Adv. Enzyme Biotechnol., 0, 1-8.
Organisms: Sulfurisphaera tokodaii, Sulfurisphaera tokodaii DSM 16993
Protein: STK_04520 (Q975F9) [Sulfurisphaera tokodaii, Sulfurisphaera tokodaii DSM 16993]
Variants: site-directed mutagenesis of the active site results in 11 mutants, five of which sows increased kcat and Km values, but also increased activity compared to the wild-type, all mutants show the same thermostability as the wild-type [Sulfurisphaera tokodaii]
Names used: dual sugar-1-phosphate nucleotidylyltransferase (UniProt) [Sulfurisphaera tokodaii]; ST0452 [Sulfurisphaera tokodaii]; ST0452 protein [Sulfurisphaera tokodaii]; sugar-1-phosphate nucleotidylyltransferase [Sulfurisphaera tokodaii]